Organism: Homo sapiens
Source: UniProt_keyword, functional category of intercellular communication

Members (22):
GJA1, GJA10, GJA3, GJA4, GJA5, GJA8, GJA9, GJB1, GJB2, GJB3, GJB4, GJB5, GJB6, GJB7, GJC1, GJC2, GJC3, GJD2, GJD3, GJD4, PANX3, TJP1

Category: gap junction